# SRRT
Organism: Homo sapiens

Complexes listed under this subunit:
SRRT x2 [PDB; PDB:6f7j, PDB:6f7p, PDB:6f8d, PDB:6f7s]